# References for The Clostridial Cytotoxin (CCT) Family (TC 1.C.57)

Amimoto, K., T. Noro, E. Oishi, and M. Shimizu. (2007). A novel toxin homologous to large clostridial cytotoxins found in culture supernatant of Clostridium perfringens type C. Microbiology. 153: 1198-1206.
Baldwin, M.R., J.H. Lakey, and A.J. Lax. (2004). Identification and characterization of the Pasteurella multocida toxin translocation domain. Mol. Microbiol. 54: 239-250.
Barth, H., G. Pfeifer, F. Hofmann, E. Maier, R. Benz, and K. Aktories. (2001). Low pH-induced formation of ion channels by Clostridium difficile toxin B in target cells. J. Biol. Chem. 276: 10670-10676.
Belland, R.J., M.A. Scidmore, D.D. Crane, D.M. Hogan, W. Whitmire, G. McClarty, and H.D. Caldwell. (2001). Chlamydia trachomatis cytotoxicity associated with complete and partial cytotoxin genes. Proc. Natl. Acad. Sci. USA 98: 13984-13989.
Genisyuerek, S., P. Papatheodorou, G. Guttenberg, R. Schubert, R. Benz, and K. Aktories. (2011). Structural determinants for membrane insertion, pore formation and translocation of Clostridium difficile toxin B. Mol. Microbiol. 79: 1643-1654.
Hamza, T., Z. Zhang, R.A. Melnyk, and H. Feng. (2016). Defective mutations within the translocation domain of Clostridium difficile toxin B impair disease pathogenesis. Pathog Dis 74: ftv098.
Oswald, E., M. Sugai, A. Labigne, H.C. Wu, C. Fiorentini, P. Boquet, and A.D. O'Brien. (1994). Cytotoxic necrotizing factor type 2 produced by virulent Escherichia coli modifies the small GTP-binding proteins Rho involved in assembly of actin stress fibers. Proc. Natl. Acad. Sci. USA 91: 3814-3818.
Pruitt, R.N., M.G. Chambers, K.K. Ng, M.D. Ohi, and D.B. Lacy. (2010). Structural organization of the functional domains of Clostridium difficile toxins A and B. Proc. Natl. Acad. Sci. USA 107: 13467-13472.
Reineke, J., S. Tenzer, M. Rupnik, A. Koschinski, O. Hasselmayer, A. Schrattenholz, H. Schild, and C. von Eichel-Streiber. (2007). Autocatalytic cleavage of Clostridium difficile toxin B. Nature 446: 415-419.
Satchell, K.J.F. (2015). Multifunctional-autoprocessing repeats-in-toxin (MARTX) Toxins of Vibrios. Microbiol Spectr 3:.
Sheahan, K.L., C.L. Cordero, and K.J. Satchell. (2007). Autoprocessing of the Vibrio cholerae RTX toxin by the cysteine protease domain. EMBO. J. 26: 2552-2561.
Shen, A., P.J. Lupardus, V.E. Albrow, A. Guzzetta, J.C. Powers, K.C. Garcia, and M. Bogyo. (2009). Mechanistic and structural insights into the proteolytic activation of Vibrio cholerae MARTX toxin. Nat Chem Biol 5: 469-478.
Woida, P.J. and K.J.F. Satchell. (2018). Coordinated delivery and function of bacterial MARTX toxin effectors. Mol. Microbiol. 107: 133-141.
Zhang Z., Park M., Tam J., Auger A., Beilhartz GL., Lacy DB. and Melnyk RA. (2014). Translocation domain mutations affecting cellular toxicity identify the Clostridium difficile toxin B pore. Proc Natl Acad Sci U S A. 111(10):3721-6.
Zhao, J.F., A.H. Sun, P. Ruan, X.H. Zhao, M.Q. Lu, and J. Yan. (2009). Vibrio vulnificus cytolysin induces apoptosis in HUVEC, SGC-7901 and SMMC-7721 cells via caspase-9/3-dependent pathway. Microb. Pathog. 46: 194-200.